EC 1.1.1.413: A-factor type gamma-butyrolactone 1'-reductase (1S-forming)

Class: Oxidoreductases (EC 1.-.-.-) > Acting on the CH-OH group of donors (EC 1.1.-.-) > With NAD(+) or NADP(+) as acceptor (EC 1.1.1.-)
Reaction catalysed:
- a (3R,4R)-3-[(1S)-1-hydroxyalkyl]-4-(hydroxymethyl)oxolan-2-one + NADP(+) = a (3R,4R)-3-alkanoyl-4-(hydroxymethyl)oxolan-2-one + NADPH + H(+)
Rhea reactions: a (3R,4R)-3-[(1S)-1-hydroxyalkyl]-4-(hydroxymethyl)oxolan-2-one + NADP(+) = a (3R,4R)-3-alkanoyl-4-(hydroxymethyl)oxolan-2-one + NADPH + H(+) (RHEA:18941)
Comments:
- The enzyme, which is found in bacteria that produce virginiae-butanolide (VB) type gamma-butyrolactone autoregulators, reduces its substrate stereospecifically, forming a hydroxyl group in the (S) configuration.

Swiss-Prot proteins (1 in 1 organisms):
- Streptomyces virginiae (Streptomyces cinnamonensis): barS1 (Q9LBV3)
